Reaction: H+ + NADPH + O2 + 17alpha,21-Dihydroxypregnenolone <-> H2O + NADP+ + 11beta,17alpha,21-Trihydroxypregnenolone (SABIO-RK)